Organism: Chlamydia trachomatis serovar A (strain ATCC VR-571B / DSM 19440 / HAR-13)

Sub-pathway: UDP from UMP (UMPK route)
Step 1 of 1: Uridylate kinase, gene pyrH (CTA_0738), UniProt Q3KL16, EC 2.7.4.22
  UMP + ATP = UDP + ADP [RHEA:24400]
  Regulation: Inhibited by UTP.
  Location: Cytoplasm
  Function: Catalyzes the reversible phosphorylation of UMP to UDP.
  Evidence for the pathway: by sequence model

Sub-pathway: CTP from UDP
Step 2 of 2: CTP synthase, gene pyrG (CTA_0201), UniProt Q3KMH9, EC 6.3.4.2
  UTP + L-glutamine + ATP + H2O = CTP + L-glutamate + ADP + phosphate + 2 H(+) [RHEA:26426]
  L-glutamine + H2O = L-glutamate + NH4(+) [RHEA:15889]
  UTP + NH4(+) + ATP = CTP + ADP + phosphate + 2 H(+) [RHEA:16597]
  Regulation: Allosterically activated by GTP, when glutamine is the substrate; GTP has no effect on the reaction when ammonia is the substrate. The allosteric effector GTP functions by stabilizing the protein conformation that binds the tetrahedral intermediate(s) formed during glutamine hydrolysis. Inhibited by the product CTP, via allosteric rather than competitive inhibition.
  Function: Catalyzes the ATP-dependent amination of UTP to CTP with either L-glutamine or ammonia as the source of nitrogen. Regulates intracellular CTP levels through interactions with the four ribonucleotide triphosphates.
  Evidence for the pathway: by sequence model

Pathway: CTP biosynthesis via de novo pathway (pyrimidine metabolism) in Chlamydia trachomatis serovar A (strain ATCC VR-571B / DSM 19440 / HAR-13).
